Pathway: pyruvate fermentation to lactate
Organism: Geobacillus stearothermophilus (Bacillus stearothermophilus)

Class: Fermentation

Sub-pathway: (S)-lactate from pyruvate
Step 1 of 1: L-lactate dehydrogenase, gene ldh, UniProt P00344, EC 1.1.1.27
  (S)-lactate + NAD(+) = pyruvate + NADH + H(+) [RHEA:23444] PMID:3580377
  Regulation: Allosterically activated by fructose 1,6-bisphosphate (FBP). The improvement in affinity for substrate occurs in two steps; the binding of fructose 1,6-bisphosphate (FBP) to the dimer, and the dimer to tetramer conversion.
  Location: Cytoplasm
  Function: Catalyzes the conversion of lactate to pyruvate.
  Evidence for the pathway: by sequence model
